Target: CCDC88A
Organism: Homo sapiens
Identifier: Q3V6T2
Protein name: Girdin

Regulation collected from pathway and interaction resources:
- AKT1 (RAC-alpha serine/threonine-protein kinase) acts on CCDC88A [HINT, HPRD, HPRD-phos, InnateDB, Lit-BM-17, PhosphoPoint, PhosphoSite, SIGNOR, dbPTM, iPTMnet; PMID 15753085, 16139227, 20068231, 21954290, 24662825, 25707853, 25732845, 30935690]
- PRKCQ (Protein kinase C theta type) acts on CCDC88A [PhosphoSite, REACH, iPTMnet; PMID 23509302, 27621449, 31363053, 26378251]
- EGFR (Epidermal growth factor receptor) acts on CCDC88A [BioGRID, PhosphoSite, REACH, Sparser; PMID 15882442, 32307399, 25707853]
- CDK5 (Cyclin-dependent kinase 5) acts on CCDC88A [PhosphoSite, iPTMnet; PMID 26286990, 27864364]
- SRC (Proto-oncogene tyrosine-protein kinase Src) acts on CCDC88A [PhosphoSite, REACH, Sparser, iPTMnet; PMID 25707853]
- Signalling regulators without a cited paper, each acts on CCDC88A: MAPK1 [PhosphoSite]
- AR (Androgen receptor) regulates transcription of CCDC88A [HTRIdb; PMID 20610535]
- STAT3 (Signal transducer and activator of transcription 3) induces transcription of CCDC88A [ExTRI, NTNU.Curated; PMID 23066027]
- hsa-miR-302a-3p targets the mRNA of CCDC88A [ncRDeathDB; PMID 24861464]
- hsa-miR-302a-5p targets the mRNA of CCDC88A [ncRDeathDB; PMID 24861464]
- hsa-miR-4448 targets the mRNA of CCDC88A [miRTarBase, ncRDeathDB; PMID 24861464]
- Phosphorylation at Ser233 by MAPK1 [PhosphoSite]
- Phosphorylation at Ser237 by MAPK1 [PhosphoSite]
- Phosphorylation at Ser1416 by AKT1 [HPRD, PhosphoSite]
- Phosphorylation at Ser1417 by AKT1 [HPRD, KEA, PhosphoSite, SIGNOR, dbPTM; PMID 16139227, 20068231]
- Phosphorylation at Ser1675 by CDK5 [PhosphoSite]
- Phosphorylation at Ser1690 by PRKCQ [PhosphoSite, REACH; PMID 26378251]
- Phosphorylation at Tyr1765 by SRC [PhosphoSite, REACH, Sparser; PMID 25707853]; EGFR [PhosphoSite, REACH, Sparser; PMID 25707853]
- Phosphorylation at Tyr1799 by SRC [PhosphoSite, REACH, Sparser; PMID 25707853]; EGFR [PhosphoSite, REACH, Sparser; PMID 25707853]
- Binding partners, no direction known: GNAI3 [HINT, InnateDB; PMID 21209316, 25187647, 26126266]

Intercellular roles and location: intracellular, plasma membrane